# Radiatin
KEGG compound C09539

[Properties]
* Formula: C19H24O6
* Exact mass: 348.1573
* Mol weight: 348.39

[Classification]
* Phytochemical compounds > Terpenoids > Sesquiterpenoids (C15) > Pseudoguaianolide

[Cross-references]
* CAS: 25873-31-8
* PubChem: 11730
* ChEBI: 8770
* KNApSAcK: C00003360
* J-GLOBAL: J19.094B
